Pathway figure: LPS-producing bacteria interact with TLRs through the NFKB signaling pathway
Paper: The protective role of short-chain fatty acids acting as signal molecules in chemotherapy- or radiation-induced intestinal inflammation. Tian Tian, et al. Am J Cancer Res. 2020;10(11):3508-3531. PMC7716145, F3
Text mining of the figure suggests these Homo sapiens genes: MYD88, TRAF2, TRAF4, IL18, IL6, TNF

Caption: LPS-producing bacteria interact with TLRs through the NF-κB signaling pathway. For instance, TLR4 drives the secretion of proinflammatory cytokines in enterocytes corresponding to LPS-producing bacteria through the TLR4-MyD88-NF-κB signaling pathway. Then, TRAF6 is activated. After that, the compound of TAB1/2 and TAK1 is activated, and subsequently promotes the IKK complex to phosphorylate the IκB molecule, which ultimately undergoes ubiquitination and degradation. Then, NF-κB, including p50 and p65, will translocate into the nucleus to regulate the expression of genes encoding IL-1β, IL-6, and TNF-α. LPS, lipopolysaccharide; TLRs, Toll-like receptors; MyD88, myeloid differentiation factor 88; IRAK, IL-1 receptor-associated kinase; TRAF6, TNF receptor-associated factor 6; TAK1, TGF-β-activated kinase 1; IKK, inhibitor of κB kinase; NEMO, NF-κB essential modulator; I-κB, inhibitor of κB; P, phosphorylation; P50/P60, subunits of NF-κB; Ub, ubiquitination; ↑, increase.
